N-acetylmuramate degradation in Bacillus cereus (strain B4264)

Class: Amino-sugar metabolism

Member: N-acetylmuramic acid 6-phosphate etherase, gene murQ (BCB4264_A0876), UniProt B7HER4, EC 4.2.1.126
  N-acetyl-D-muramate 6-phosphate + H2O = N-acetyl-D-glucosamine 6-phosphate + (R)-lactate [RHEA:26410]
  Evidence for the pathway: by sequence model
